# FABP6
Organism: Homo sapiens
Identifier: P51161
Protein name: Gastrotropin

Regulation collected from pathway and interaction resources:
Signalling regulators without a cited paper, each activates FABP6: SLC10A2 [Wang]
NR1H4 (Bile acid receptor) induces transcription of FABP6 [DoRothEA-A, ExTRI, NTNU.Curated, PAZAR, TRRUST, DoRothEA confidence A; PMID 10334992, 10514450, 10753890, 12479580, 15935148]
SREBF1 (Sterol regulatory element-binding protein 1) induces transcription of FABP6 [ExTRI, GEREDB, JASPAR, NTNU.Curated, TRRUST, DoRothEA confidence C; PMID 11684682, 12479580, 14572640]
NR1H3 (Oxysterols receptor LXR-alpha) induces transcription of FABP6 [ExTRI, NTNU.Curated; PMID 12479580, 14572640]
PPARA (Peroxisome proliferator-activated receptor alpha) induces transcription of FABP6 [ExTRI, GEREDB, NTNU.Curated; PMID 15936983]
PPARD (Peroxisome proliferator-activated receptor delta) induces transcription of FABP6 [ExTRI, GEREDB, NTNU.Curated; PMID 15936983]
SP1 (Transcription factor Sp1) induces transcription of FABP6 [ExTRI, TRRUST, DoRothEA confidence D; PMID 11684682]
SREBF2 (Sterol regulatory element-binding protein 2) induces transcription of FABP6 [JASPAR, TRRUST, DoRothEA confidence C; PMID 11684682]

Intercellular roles and location: intracellular, receptor